Organism: Bacillus mycoides (strain KBAB4) (Bacillus weihenstephanensis)

Member: Phosphomethylpyrimidine synthase, gene thiC (BcerKBAB4_5018), UniProt A9VR68, EC 4.1.99.17
  5-amino-1-(5-phospho-beta-D-ribosyl)imidazole + S-adenosyl-L-methionine = 4-amino-2-methyl-5-(phosphooxymethyl)pyrimidine + CO + 5'-deoxyadenosine + formate + L-methionine + 3 H(+) [RHEA:24840]
  Cofactors: [4Fe-4S] cluster
  Evidence for the pathway: by sequence model
Member: Thiazole synthase, gene thiG (BcerKBAB4_0648), UniProt A9VFL4, EC 2.8.1.10
  [ThiS sulfur-carrier protein]-C-terminal-Gly-aminoethanethioate + 2-iminoacetate + 1-deoxy-D-xylulose 5-phosphate = [ThiS sulfur-carrier protein]-C-terminal Gly-Gly + 2-[(2R,5Z)-2-carboxy-4-methylthiazol-5(2H)-ylidene]ethyl phosphate + 2 H2O + H(+) [RHEA:26297]
  Location: Cytoplasm
  Function: Catalyzes the rearrangement of 1-deoxy-D-xylulose 5-phosphate (DXP) to produce the thiazole phosphate moiety of thiamine. Sulfur is provided by the thiocarboxylate moiety of the carrier protein ThiS. In vitro, sulfur can be provided by H(2)S.
  Evidence for the pathway: by sequence model

Sub-pathway: 4-methyl-5-(2-phosphoethyl)-thiazole from 5-(2-hydroxyethyl)-4-methylthiazole
Step 1 of 1: Hydroxyethylthiazole kinase, gene thiM (BcerKBAB4_0357), UniProt A9VRN3, EC 2.7.1.50
  5-(2-hydroxyethyl)-4-methylthiazole + ATP = 4-methyl-5-(2-phosphooxyethyl)-thiazole + ADP + H(+) [RHEA:24212]
  Cofactors: Mg(2+)
  Function: Catalyzes the phosphorylation of the hydroxyl group of 4-methyl-5-beta-hydroxyethylthiazole (THZ).
  Evidence for the pathway: by sequence model

Sub-pathway: thiamine phosphate from 4-amino-2-methyl-5-diphosphomethylpyrimidine and 4-methyl-5-(2-phosphoethyl)-thiazole
Step 1 of 1: Thiamine-phosphate synthase, gene thiE (BcerKBAB4_0358), UniProt A9VRN4, EC 2.5.1.3
  2-[(2R,5Z)-2-carboxy-4-methylthiazol-5(2H)-ylidene]ethyl phosphate + 4-amino-2-methyl-5-(diphosphooxymethyl)pyrimidine + 2 H(+) = thiamine phosphate + CO2 + diphosphate [RHEA:47844]
  2-(2-carboxy-4-methylthiazol-5-yl)ethyl phosphate + 4-amino-2-methyl-5-(diphosphooxymethyl)pyrimidine + 2 H(+) = thiamine phosphate + CO2 + diphosphate [RHEA:47848]
  4-methyl-5-(2-phosphooxyethyl)-thiazole + 4-amino-2-methyl-5-(diphosphooxymethyl)pyrimidine + H(+) = thiamine phosphate + diphosphate [RHEA:22328]
  Cofactors: Mg(2+)
  Function: Condenses 4-methyl-5-(beta-hydroxyethyl)thiazole monophosphate (THZ-P) and 2-methyl-4-amino-5-hydroxymethyl pyrimidine pyrophosphate (HMP-PP) to form thiamine monophosphate (TMP).
  Evidence for the pathway: by sequence model

Pathway: thiamine diphosphate biosynthesis (cofactor biosynthesis) in Bacillus mycoides (strain KBAB4) (Bacillus weihenstephanensis).
